Reaction: Cyanidin 3-O-glucoside <-> Cyanidin 3-O-(6-O-p-coumaroyl)glucoside (SABIO-RK)